Possible Homo sapiens genes, matched automatically to the figure's text: EGF, EGFR, NOTCH1

Caption: Model for Ctip2 functions in the proliferation and differentiation of epidermal keratinocytes. In proliferative keratinocytes, Ctip2 interacts with the EGFR promoter and positively regulates EGFR expression, thereby promoting keratinocyte proliferation and survival. Activated EGFR signaling also promotes Ctip2 phosphorylation and inhibits Ctip2 expression at the mRNA level (proliferating conditions). Keratinocytes entering spinous layers after exiting the basal layer express both Ctip2 and Notch1. Upon depletion of growth factors from cultured keratinocytes, equivalent to the exit of cells from the basal compartment, Ctip2 is recruited to the Notch1 promoter, positively regulating the expression of Notch1 and triggering onset of early differentiation. Subsequently elevated extracellular calcium levels facilitates onset of late differentiation and Ctip2 is degraded by high-calcium signaling through the SUMO–Ub–proteasomal pathway.
Paper: Ctip2 is a dynamic regulator of epidermal proliferation and differentiation by integrating EGFR and Notch signaling. Ling-juan Zhang, et al. J Cell Sci. 2012 Dec 1;125(23):5733-5744. PMC3575708, F8
Pathway figure: Model for Ctip2 functions in the proliferation and differentiation of epidermal keratinocytes
